Organisms with evidence: Anabaena variabilis, Gloeobacter violaceus, Nostoc punctiforme, Nostoc sp. PCC 7120, Prochlorococcus marinus pastoris CCMP1986, Synechococcus elongatus PCC 7942, Synechococcus sp. PCC 7002, Synechocystis sp. PCC 6803
Source: MetaCyc
The source copy stores no step order; order and directions below are inferred from shared metabolites.

Reaction steps:
1. protoheme + 3 oxygen + 6 reduced ferredoxin [iron-sulfur] cluster + 8 H+ => (Z,Z)-biliverdin-IX α + Fe2+ + carbon monoxide + 6 oxidized ferredoxin [iron-sulfur] cluster + 3 H2O (EC 1.14.15.20)
   enzyme: heme oxygenase [Gloeobacter violaceus], encoded by ho1 (Q7NNK1)
   enzyme: heme oxygenase [Pseudomonas aeruginosa], encoded by bphO (Q9HWR4); cofactors: heme b
   enzyme: heme oxygenase [Neisseria meningitidis], encoded by hemO (Q9RGD9); cofactors: heme b
   enzyme: heme oxygenase [Synechocystis sp. PCC 6803], encoded by pbsA1 (sll1184)
   enzyme: heme oxygenase, gene not recorded
   enzyme: heme oxygenase [Arabidopsis thaliana], encoded by HO1 (At2g26670), HO3 (At1g69720), HO4 (At1g58300); located in chloroplast
   enzyme: heme oxygenase [Corynebacterium diphtheriae], encoded by hmuO (DIP1669); cofactors: heme b
   enzyme: heme oxygenase [Nostoc sp. PCC 7120], encoded by pbsA1 (all1897)
   enzyme: heme oxygenase [Parasynechococcus marenigrum WH 8102], encoded by ho1 (Q7U9T2)
   enzyme: heme oxygenase [Prochlorococcus phage P-SSM2], encoded by ho1
2. (Z,Z)-biliverdin-IX α + 4 reduced ferredoxin [iron-sulfur] cluster + 4 H+ => (2R,3Z)-phycocyanobilin + 4 oxidized ferredoxin [iron-sulfur] cluster (EC 1.3.7.5)
   enzyme: phycocyanobilin:ferredoxin oxidoreductase [Synechocystis sp. PCC 6803], encoded by pcyA (slr0116)
   enzyme: phycocyanobilin:ferredoxin oxidoreductase [Nostoc sp. PCC 7120], encoded by pcyA (alr3707)
3. (2R,3Z)-phycocyanobilin => (2R,3E)-phycocyanobilin (EC 5.2.1.-; spontaneous)

Genes (9): ho1, bphO, hemO, pbsA1, HO1, hmuO, HO3, HO4, pcyA

Pathway name: phycocyanobilin biosynthesis

Identifier: PWY-5917
Pathway class: Phycobilin Biosynthesis
Linked pathways: protoheme -> heme b biosynthesis I (aerobic)
Expected taxonomic range: Cyanobacteriota
Key reactions: phycocyanobilin:ferredoxin oxidoreductase
References: PMID 16663825, 1939256, 2505754, 1634523, 9744099, 11283349, 8616213, 7744741

Summary:
General Background

Phytobilins are tetrapyrrole molecules that are synthesized by plants, algae and cyanobacteria. Major classes of phytobilins are:

1. Phycobilins, which are the chromophores of phycobiliproteins [PMID 16663825] and some algal phytochromes [PMID 8616213]

2. Phytochromobilins, which are the chromophores of higher plants phytochromes [PMID 1634523, 7744741].

Phycobiliproteins are light-harvesting accessory pigments of cyanobacteria, red algae and cryptophytes, and phytochromes are photoreversible light signal-transducing pigments of plants, some algae, and some cyanobacteria.

One of the major class of phycobiliproteins in cyanobacteria is phycocyanins, and its chromophore is called phycocyanobilin. There are two stereoisomers of phycocyanobilin, but apparently only (2R,3Z)-phycocyanobilin is produced initially, with the second isomer potentially produced by a distinct bilin isomerase [PMID 1939256].

About This Pathway

The biosynthetic pathways for the production of the four cyanobacterial phycobilins, as well as the Arabidopsis thaliana pathway for phytochromobilin biosynthesis, have been elucidated. These five chromophores share a common precursor, biliverdin-IX-α, which is the product of heme macrocycle cleavage by EC 1.14.99.3, heme oxygenase (biliverdin-producing). Biliverdin-IX-α is subsequently reduced by one of several possible ferredoxin-dependent bilin reductases.

(2R,3Z)-phycocyanobilin is biosynthesized from heme in a pathway that begins with the opening of the tetrapyrrole macrocycle of protoheme to form biliverdin-IX-α, in a reaction catalyzed by heme oxygenase 1 [PMID 9744099]. In at least some cyanobacteria, such as Synechocystis sp. PCC 6803, biliverdin-IX-α is converted to (2R,3Z)-phycocyanobilin by a single enzyme, phycocyanobilin:ferredoxin oxidoreductase, encoded by the pcyA gene [PMID 11283349]. The same conversion is apparently catalyzed by multiple enzymes in the red algae Cyanidium caldarium [PMID 2505754].

There are two stereoisomers of phycocyanobilin, (2R,3E)-phycocyanobilin and (2R,3Z)-phycocyanobilin. While (2R,3E)-phycocyanobilin is the major pigment that is released from phycobiliproteins by methanolysis [PMID 1634523], only (2R,3Z)-phycocyanobilin is produced initially [PMID 11283349], with the second isomer produced either spontaneously or by a distinct bilin isomerase [PMID 1939256].
